Organism: Homo sapiens

Receptors in cell-cell communication lists:
1. EFNA3 (Ephrin-A3): listed by Baccin 2019 (via LIANA), ConnectomeDB2025, OmniPath ligrecextra; most lists have ligand and receptor the other way round; inferred from the human pair; PMID 22568954, 12496762
2. EFNA4 (Ephrin-A4): listed by Baccin 2019 (via LIANA), ConnectomeDB2025, OmniPath ligrecextra; most lists have ligand and receptor the other way round; inferred from the human pair; PMID 22568954, 19836338, 33961781, 10366629
3. EFNA5 (Ephrin-A5): listed by Baccin 2019 (via LIANA), ConnectomeDB2025, HPMR (via LIANA); most lists have ligand and receptor the other way round; PMID 22568954, 23959867
4. EFNB1 (Ephrin-B1): listed by Baccin 2019 (via LIANA), ConnectomeDB2025, connectomeDB2020; most lists have ligand and receptor the other way round; plasma membrane ligand; inferred from the human pair; PMID 9330863, 22568954
5. EFNA2 (Ephrin-A2): listed by Baccin 2019 (via LIANA), ConnectomeDB2025; most lists have ligand and receptor the other way round; inferred from the human pair; PMID 22568954
6. EFNB2 (Ephrin-B2): listed by Baccin 2019 (via LIANA), ConnectomeDB2025; most lists have ligand and receptor the other way round; inferred from the human pair; PMID 22568954
7. EFNB3 (Ephrin-B3): listed by Baccin 2019 (via LIANA), ConnectomeDB2025; most lists have ligand and receptor the other way round; inferred from the human pair; PMID 22568954
8. FGFR3 (Fibroblast growth factor receptor 3): listed by Cellinker (via LIANA), NicheNet v2
9. B4DXG7: listed by OmniPath ligrecextra
10. EFNA1 (Ephrin-A1): listed by ConnectomeDB2025; most lists have ligand and receptor the other way round; inferred from the human pair; PMID 22568954
11. FGFR1 (Fibroblast growth factor receptor 1): listed by NicheNet v2
12. FGFR2 (Fibroblast growth factor receptor 2): listed by NicheNet v2
13. FGFR4 (Fibroblast growth factor receptor 4): listed by NicheNet v2

Ligand: EPHA4
Protein name: Ephrin type-A receptor 4